Alg5 (MGI:MGI:1913498)
Organism: Mus musculus
Type: Gene Ontology causal activity model

Annotated activities:
- Alg5 acts causally upstream of or within determination of left/right symmetry [mutant phenotype: PMID 15755804]